Under normal conditions, the secreted by mitochondria is transformed by catalase action and GSH into H2O
Role of Redox Status in Development of Glioblastoma. Aleli Salazar-Ramiro, et al. Front Immunol. 2016;7:156. PMC4844613, Figure 1

Under normal conditions, the secreted by mitochondria is transformed by catalase action and GSH into H2O. However, when external factors (ionizing radiation or virus) initiate the astrocytes transformation into astrocytoma cells, microglia are activated conducting to the release of proinflammatory cytokines, macrophages infiltration, and DAMP’s release, which are recognized by infiltrated macrophages and TLRs on the surface of microglia (resident macrophages). These changes lead to an oxidant environment where the is transformed by SOD (which is overexpressed in tumor cells) into H2O2 and OH⋅, which drives to metabolic changes and chromosomal instability and finally, leading to resistance, aggressiveness, and cell proliferation. Besides, the oxidant environment activates the FyN pathway, which under normal conditions, with the activation of Fyn kinase plus C-Cb1, produces ubiquitination of growth factor receptors and posterior degradation, directing to cell differentiation. In GBM cells, the sequestration of C-Cb1 by Cool-1/B-Pix avoids the degradation of such receptors, increasing their expression and guiding to cell proliferation in GBM environment.
